References for The Glutamine Dumper 1 (GDU1) Family (TC 9.B.60)

Pratelli, R., L.M. Voll, R.J. Horst, W.B. Frommer, and G. Pilot. (2010). Stimulation of nonselective amino acid export by glutamine dumper proteins. Plant Physiol. 152: 762-773. 20018597
Yu, S., R. Pratelli, C. Denbow, and G. Pilot. (2015). Suppressor mutations in the Glutamine Dumper1 protein dissociate disturbance in amino acid transport from other characteristics of the Gdu1D phenotype. Front Plant Sci 6: 593. 26300894